Organism: Homo sapiens
Source: PhosphoSitePlus regulatory sites

Modified sites with a known effect (1):
- Y11 phosphorylation: TKGDEEEyWNSSKFK | function: protein degradation; molecular association, regulation | protein binding: VPS33B (disrupted) | PMID 22677173

Protein: VIPAS39 (VPS33B interacting protein, apical-basolateral polarity regulator, spe-39 homolog)
Protein type: Vesicle
UniProt: Q9H9C1
